L-lysine degradation X

Source: MetaCyc pathway diagram

Processes:
1. lys + H+ => cadaverine + CO2
   catalysed by: LdcC (needs or is activated by PLP) (inhibited by spermidine, putrescine, pppGpp, ppGpp); DesA; lysine decarboxylase [chloroplast] (needs or is activated by PLP [chloroplast], Fe2+ [chloroplast]); Ldc (inhibited by DL -α-difluoromethyllysine, difluoromethylornithine); L-lysine decarboxylase; CadA (needs or is activated by PLP) (inhibited by ppGpp, 6-aminohexanoate); BibA
2. a deaminated amino group donor + cadaverine => H2O + 1-piperideine + H+ + an aminated amino group donor
   catalysed by: L-lysine aminotransferase
3. 2 H2O + 1-piperideine + NAD+ => NADH + H+ + 5-aminopentanoate
   catalysed by: 1-piperideine dehydrogenase
4. 2-oxoglutarate + 5-aminopentanoate => glu + glutarate semialdehyde
   catalysed by: 5-aminovalerate transaminase; DavT; GabT
5. NADP+ + glutarate semialdehyde + H2O => 2 H+ + glutarate + NADPH
   catalysed by: GabD; DavD
6. glutarate + succinyl-CoA <=> succinate + glutaryl-CoA
   catalysed by: succinyl-CoA-glutarate CoA-transferase [mitochondrial matrix]

Identifier: PWY-6328
